Pathway figure: NIBAN1, Exploring its Roles in Cell Survival Under Stress Context
Paper: NIBAN1, Exploring its Roles in Cell Survival Under Stress Context. Paula Diana, et al. Front Cell Dev Biol. 2022;10:867003. PMC9062034, F3

Caption: NIBAN1 in the regulation of apoptosis and autophagy: (A) Apoptosis: In renal cell lines, NIBAN1 silencing increases stress-induced apoptosis of the ER and promotes the expression of caspase 8, caspase 9, Bip, and Chop. On the other hand, overexpression of NIBAN1 reduces both stress-induced apoptosis and the expression of caspase 8 and caspase 9, suggesting that NIBAN1 may be involved in the regulation of apoptosis via caspase-dependent pathway. Modified figure from . (B) Under nutritional restriction, in normal thyroid cell line, NIBAN1 expression is increased, together with LC3B-II, an autophagy marker, inhibiting the AKT/mTOR/p70S6K pathway, and increasing cell death. On the other hand, with NIBAN1 silencing, in thyroid cancer cell line, the autophagic flux is increased, suggesting that NIBAN1 can inhibit autophagy in these models, avoiding programmed cell death. Modified figure from .
